Regulon: xylR regulon
Species: Bacillus subtilis subsp. subtilis str. 168
Database: Abasy Atlas
Regulator gene: BSU17590, transcriptional regulator

Repressed targets (4):
- xylA (BSU17600), xylose isomerase: weak evidence
- xynB (BSU17580), beta-xylosidase: weak evidence
- xylB (BSU17610), xylulose kinase: weak evidence
- ynaJ (BSU17570), H+-xyloside symporter: weak evidence
